Organism: Homo sapiens

Regulation collected from pathway and interaction resources:
AR (Androgen receptor) regulates transcription of [this gene product] [HTRIdb; PMID 20610535]
E2F4 (Transcription factor E2F4) regulates transcription of [this gene product] [HTRIdb, JASPAR, PAZAR, DoRothEA confidence C; PMID 17531812]
hsa-miR-200b-3p targets the mRNA of [this gene product] [miRTarBase; PMID 24477653]
hsa-miR-597-3p targets the mRNA of [this gene product] [miRTarBase; PMID 32856288]

Intercellular roles and location: intracellular, plasma membrane
NetPath pathways: Hedgehog
SignaLink pathways: Hedgehog

Target: RAB23
Identifier: Q9ULC3
Protein name: Ras-related protein Rab-23